(2R,3S,4S,7R)-3-hydroxy-4,6-dimethyl-6,11-diazatetracyclo[7.6.1.02,7.012,16]hexadeca-1(16),9,12,14-tetraen-6-ium (cpd32823) in ModelSEED biochemistry

formula C16H21N2O, charge 1, mass 257.355; SMILES C[C@H]1C[NH+](C)[C@@H]2Cc3c[nH]c4cccc(c34)[C@H]2[C@H]1O; InChIKey JUXRVSRUBIFVKE-CIGJXOAISA-O

Synonyms: (8beta,9beta)-9-hydroxy-6,8-dimethylergolin-6-ium

MetaCyc CPD-14467; ChEBI 67146

Formed in:
- Festuclavine => (2R,3S,4S,7R)-3-hydroxy-4,6-dimethyl-6,11-diazatetracyclo[7.6.1.02,7.012,16]hexadeca-1(16),9,12,14-tetraen-6-ium (rxn43074)
Consumed in:
- Acetyl-CoA + (2R,3S,4S,7R)-3-hydroxy-4,6-dimethyl-6,11-diazatetracyclo[7.6.1.02,7.012,16]hexadeca-1(16),9,12,14-tetraen-6-ium <=> CoA + (2R,3S,4S,7R)-3-(acetyloxy)-4,6-dimethyl-6,11-diazatetracyclo[7.6.1.02,7.012,16]hexadeca-1(16),9,12,14-tetraen-6-ium (rxn43562, EC 2.3.1.205)